Hydrogen sulfide biosynthesis in Shewanella piezotolerans (strain WP3 / JCM 13877)

Class: Sulfur metabolism

Sub-pathway: sulfite from sulfate
Step 1 of 3: Sulfate adenylyltransferase subunit 2, gene cysD (swp_4058), UniProt B8CSV0, EC 2.7.7.4
  sulfate + ATP + H(+) = adenosine 5'-phosphosulfate + diphosphate [RHEA:18133]
  Function: With CysN forms the ATP sulfurylase (ATPS) that catalyzes the adenylation of sulfate producing adenosine 5'-phosphosulfate (APS) and diphosphate, the first enzymatic step in sulfur assimilation pathway. APS synthesis involves the formation of a high-energy phosphoric-sulfuric acid anhydride bond driven by GTP hydrolysis by CysN coupled to ATP hydrolysis by CysD.
  Evidence for the pathway: by sequence model

Sub-pathway: hydrogen sulfide from sulfite (NADPH route)
Step 1 of 1: Sulfite reductase [NADPH] hemoprotein beta-component, gene cysI (swp_0853), UniProt B8CJV9, EC 1.8.1.2
  hydrogen sulfide + 3 NADP(+) + 3 H2O = sulfite + 3 NADPH + 4 H(+) [RHEA:13801]
  Cofactors: siroheme, [4Fe-4S] cluster
  Evidence for the pathway: by sequence model
